TGF-beta signaling highlighted in KEGG pathway analysis in parallel with SPIA pathway analysis by using microarray result of SNU-2414 set
PMC6097464

Automatic matches of the figure's words to Homo sapiens gene names (unchecked): TGFBR1, MAPK1, THBS2, RBX1, MYC, FST, IFNG, SMAD3, TNF, SMAD7, SKP1, SP1, SMAD2, INHBB, TGFBR2, THBS3, ROCK2, ACVR1, SMURF2, INHBA, THBS1
